Organism: Homo sapiens
Source: CollecTRI2
Regulator class: candidate transcription cofactor
Content: signed links from curated resources and from text mining of abstracts (ExTRI2); counts in brackets are statements of an increase or a decrease

Activated targets (5):
- BCL2 (BCL2 apoptosis regulator): ExTRI2; PMID 27401398
- BDNF (brain derived neurotrophic factor): ExTRI2 (2 up, 1 down); PMID 30243915, 37914710, 23710213
- OPHN1 (oligophrenin 1): ExTRI2; PMID 33256214
- RPS6KB1 (ribosomal protein S6 kinase B1): ExTRI2; PMID 36871751
- SNAI1 (snail family transcriptional repressor 1): ExTRI2; PMID 36999803

Repressed targets (2):
- ABCB4 (ATP binding cassette subfamily B member 4): ExTRI2; PMID 25962137
- ARC (activity regulated cytoskeleton associated protein): ExTRI2; PMID 19301428

Targets with no sign in the literature, given a positive sign by the database's default rules (3):
- FBXO32 (F-box protein 32): ExTRI2; PMID 36871751
- VEGFA (vascular endothelial growth factor A): ExTRI2; PMID 25868151
- APOB (apolipoprotein B): ExTRI2; PMID 9346911

Regulator: EEF2 (eukaryotic translation elongation factor 2)
